MNXR204868: reaction in the MetaNetX namespace

Reaction: UDP + keratan sulfate II biosynthesis, precursor 4 + H(+) = UDP-alpha-D-galactose + keratan sulfate II biosynthesis, precursor 3
Mass and charge balanced.

The same reaction in each source database:
- VMH G14T3g: UDP-D-galactose(2-) + keratan sulfate II biosynthesis, precursor 3 => h + UDP + keratan sulfate II biosynthesis, precursor 4
